Regulon: HpxS regulon
Organism: Pseudomonas syringae pv. tomato str. DC3000
Source: RegPrecise 3
Regulator type: Transcription factor
Size: 2 genes in 1 operons
Method: comparative genomics reconstruction; positions are relative to the first gene's start codon
Biological process: Allantoin utilization
Regulator family: GntR/Others
Regulator locus tag: PSPTO1873
Regulog: HpxS - Pseudomonadaceae

Regulated operons:
Operon hpxS-hyuE
  Site: TCTTGTATACGATC at -63 (score 4.6)
  hpxS (PSPTO1873): Transcriptional regulator for allantoin utilization, GntR family
  hyuE (PSPTO1874): Hydantoin racemase (EC 5.1.99.-)
